Organism: Variovorax paradoxus (strain S110)

Member: Coenzyme PQQ synthesis protein A, gene pqqA (Vapar_3057), UniProt C5CPT7
  Function: Required for coenzyme pyrroloquinoline quinone (PQQ) biosynthesis. PQQ is probably formed by cross-linking a specific glutamate to a specific tyrosine residue and excising these residues from the peptide.
  Evidence for the pathway: by sequence model

Pathway: pyrroloquinoline quinone biosynthesis (cofactor biosynthesis) in Variovorax paradoxus (strain S110).
